Caption: Chlorophyll biosynthesis and degradation pathways and expression profiles of related differentially expressed unigenes in Liriodendron petals. Heatmap shows relative expression profiles (green-white-red) of chlorophyll biosynthesis and degradation pathway unigenes in Liriodendron petals. HEMA, glutamyl-tRNA reductase 1; HEML, glutamate-1-semialdehyde 2,1-aminomutase; HEMB, delta-aminolaevulinic acid dehydratase 1; HEMC, porphobilinogen deaminase; HEMD, uroporphyrinogen-III synthase; HEME, uroporphyrinogen decarboxylase 1; HEMF, coproporphyrinogen III oxidase; HEMY, geranylgeranyl diphosphate synthase; CHLH, magnesium-chelatase subunit H; CHLI, magnesium-chelatase subunit I; CHLM, magnesium-protoporphyrin O-methyltransferase; CHLE, anaerobic magnesium-protoporphyrin IX monomethyl ester cyclase; DVR, divinyl chlorophyllide a 8-vinyl-reductase; PORA, protochlorophyllide reductase A; CAO, protochlorophyllide reductase A; NYC1, chlorophyll (ide) b reductase; CHLG, chlorophyll synthase; CLH, chlorophyllase; HCAR, 7-hydroxymethyl chlorophyll a reductase; SGR, STAY-GREEN; PPH, pheophytins. PAO, pheophorbide a oxygenase; RCCR, red chlorophyll catabolite reductase. S1, S2, T, and C represent JZ1, JZ2, Lt and Lc, respectively. The pathway diagram was adapted from KEGG (www.kegg.jp)
Paper: PORA1/2-dependent chlorophyll biosynthesis coordinates with carotenoid accumulation to drive petal color patterning in Liriodendron. Lingfeng Hu, et al. For Res (Fayettev). 2025;5(NA). PMC12441795, F5
Pathway figure: Chlorophyll biosynthesis and degradation pathways and expression profiles of related differentially expressed unigenes in Liriodendron petals
